Decrease, expression of gonadotropin releasing hormone receptor leads to Reduction, 17beta-estradiol synthesis by ovarian granulosa cells
Key event relationship 1995, AOP-Wiki
Upstream event: Decrease, expression of gonadotropin releasing hormone receptor
Downstream event: Reduction, 17beta-estradiol synthesis by ovarian granulosa cells

Part of:
- Embryonic Activation of the AHR leading to Reproductive failure, via epigenetic down-regulation of GnRHR (AOP 310)